MNXR185906: reaction in the MetaNetX namespace

Reaction: (2R,3E)-phycocyanobilin (MNXM1100591) + H(+) (MNXM1) + an [L-cysteine desulfurase] (MNXM6308) = Alpha-Allophycocyanins-PCB84 (MNXM1100972)
Mass and charge balanced.
Compounds:
- (2R,3E)-phycocyanobilin (MNXM1100591; metacycM:CPD-17222), C33H36N4O6, charge -2, SMILES C/C=C1C(=C/C2=C(C)C(CCC(=O)[O-])=C(/C=C3\N=C(/C=C4\NC(=O)C(CC)=C4C)C(C)=C3CCC(=O)[O-])N2)/NC(=O)[C@@H]/1C
- H(+) (MNXM1; mnx:PROTON), H, charge 1, SMILES [H+]
- an [L-cysteine desulfurase] (MNXM6308; metacycM:L-Cysteine-Desulfurases), C3H5NOS*2, charge 0, SMILES [*]N[C@@H](CS)C([*])=O
- Alpha-Allophycocyanins-PCB84 (MNXM1100972; seedM:cpd36089), C36H42N5O7S*2, charge -1, SMILES [*][NH2+][C@@H](CSC(C)C1/C(=C/C2=C(C)C(CCC(=O)[O-])=C(/C=C3\N=C(/C=C4\NC(=O)C(CC)=C4C)C(C)=C3CCC(=O)[O-])N2)NC(=O)[C@@H]1C)C([*])=O

The same reaction in each source database:
- ModelSEED rxn44732: Alpha-Allophycocyanins-PCB84 = L-Cysteine-Desulfurases + (2R,3E)-phycocyanobilin
